Curated chemical-gene interactions, Comparative Toxicogenomics Database
Organism: Danio rerio

The compound results in decreased expression of mRNA:
- a2m2e, acbd7, acp5a, adh8b, adob, afmid, afp4, agt, aifm5, akr1a1a, ambp, amotl2a, and2, and4, ankrd1b, ankrd9, anp32e, antxr2a, anxa1a, anxa1c, ap5m1, apoa1a, apoa1b, apoa2, apoa4b.1, apoa4a, apoa4b.2, apoa4b.3, apoba, apobb.1, apobb.2, apoc1, apoc2, apoea, apoeb, aqp8a.1, arl13a, arl3l1, arl4d, arpc4l, arr3a, arrdc3a, arrdc3b, atic, atp1b2b, atp5f1e, atp6v0e2, bbs5, bfsp2, bhlhe22, bhlhe23, bicdl2, birc5a, birc7, c5, c8b, c8g, c9, capn3a, capn9, casp7, casq2, cd9a, cdc20, cdca8, cdkn1d, cep63, ces2a, ces3, cetn4, cfh, cfhl4, cfhl5, cideb, ckbb, ckmt1, col28a2a, comtd1a, cox4i1l, cox6b1, cplx3b, crabp1a, crx, cryaa, cryba1a, cryba1b, cryba1l1, cryba1l2, cryba2a, cryba2b, cryba4, crybb1, crybb1l1, crybb1l2, crybb1l3, crybb2, crybg2, crybgx, crygm1, crygm2b, crygm2c, crygm2d1, crygm2d10, crygm2d11, crygm2d12, crygm2d13, crygm2d14, crygm2d15, crygm2d16, crygm2d17, crygm2d18, crygm2d19, crygm2d2, crygm2d20, crygm2d21, crygm2d3, crygm2d5, crygm2d6, crygm2d7, crygm2d8, crygm2d9, crygm2e, crygm2f, crygm3, crygm4, crygm5, crygm6, crygm7, crygmxl1, crygmxl2, crygn1, crygn2, crygs1, crygs2, ctnnbip1, ctsla, ctslb, ctsll, cuedc1a, cyb5d1, cyp2aa2, cyp2aa3, cyp2aa8, cyp2aa9, cyp2x10.2, cyp4v2a, dao.1, dao.2, dao.3, ddah2 (PMID 29458080)
- defbl1, dgat2, dhrs13a.2, diabloa, dio2, dnajb6b, dnajc2, dnase1l1l, dnph1, dut, edn1, egln1b, egln2, egln3, elovl4b, elovl6l, eml1, endou2, eny2, eomesa, eri2, erlin2, etnppl, f7, fabp1b.1, fabp2, fabp4b, fabp7a, fahd2a, fbp1b, fetub, fgb, fgf19, fgg, fkbp11, fkbp1ab, fkbp5, foxg1b, foxq1b, ftcd, g6pc1a.2, gamt, gatm, gde1, glmnb, glula, gnat1, gnb3a, gng13b, gng8, gngt1, gngt2a, gngt2b, gnpda2, got2b, gpm6ab, gpx4a, grhprb, grifin, gstk1, guf1, guk1b, h2az2b, habp2, hao1, hao2, harbi1, hdc, he1.1, helq, hey1, hgs, hif1an, hmga1a, hmgn2, hmox1a, hmx1, hnrnpa0a, hoxc13a, hp, hpxa, hs3st1l2, igfn1.1, igfn1.3, igsf21b, impdh1b, ing4, isl1a, itih2, itih3a.1, itsn2a, jagn1a, kif11, klf11a, klf2a, klf3, klf9, knstrn, kpna2, laptm4b, ldha, lect2.1, lgals3bp.3, lgsn, lhx4, lipf, lmo1, lratb.2, lsm6, lsm7, lto1, lyrm7, mafbb, masp2, matn1, mb, meig1, mettl23, mfsd8, mgme1, mia, mipb, mlx, msnb, mst1, mt, mthfd1a, mydgf, myl10, myo5b, ncam3, ndrg1b, ndrg4, nelfb, neurod1, neurod4, nfil3-6, nfkbiaa, nlrb5, nmrk2, nmt2, npc2.1, npffl, nr1d2a, nt5dc2, ntng2b, opn1lw2, opn6a, or30bv1, or90d2 (PMID 29458080)
- otc, otulina, otx2b, otx5, p4ha1b, p4ha2, paics, pals2b, pargl, pax6a, pax6b, pcdh8.1, pcp4a, pcp4l1, pde6gb, pde6ha, pdzph1, phtf2, pik3r3a, pim2, pla2g12b, plaat1, plg, pllp, pmelb, pomk, ponzr3, pou4f2, ppp1r14c, prdm13, prkcbb, prom1b, prps1a, psma2b, psmc1a, psmd10, psmd4a, ptgdsa, ptgr1.1, ptprb, pvalb5, pvalb9, pygl, qtgal, rabif, rbp2a, rbp2b, rbp4l, rbpms2a, rcor2, rcvrn2, rcvrna, rdh1, rdh5, rdh8a, rem1, renbp, rgl3a, rgra, rgrb, rgs2, rgs4, rida, rlbp1a, rnf182, rorab, rpe, rpe65a, rs1a, rx2, rax, sae1, samd13, samd7, samsn1a, sdf2l1, sdr42e2, sec23b, selenop, selenop2, mien1, septin4a, septin5b, serpina1, serpina1l, serpinb1l1, serpinb1l4, serpinc1, sfrp1b, sid4, six3b, six6b, six7, slc13a4, slc16a12b, slc16a6b, slc22a6l, slc27a2a, slc34a1a, slc39a5, slc43a2b, smad7, snapc5, snrpd2, snx12, sord, sox14, spam1, spata13, ssbp1, stk17a, stmn1b, stra6, stub1, syne2a, syngr1b, syt5b, tcima, tcn2, tfa, tfap2a, tfap2b, tfap2e, tiam1a, tk1, tkta, tm6sf2b, tma7, tmed4, tmem184ba, tmem237b, tmem244, tmem45b, tmx3a, tnnc1b, tnnt2d, tnxba, tpm2, tpm4b, trim36, tsc22d3, tspan34b, tspan7, tulp1a, tyrp1b, ube2c, ucp2, uts2b, vsx1, vtna (PMID 29458080)
- vtnb, xrcc4, yy1b, zc2hc1a, cyria, znf706, znrf1 (PMID 29458080)

The compound results in increased expression of mRNA:
- aars1, aasdh, abrab, acsl1a, adrb3a, agbl5, agxtb, akap7, ankfy1, antxr1d, ap2a1, apaf1, areg, arf4a, arg2, arhgap30, arhgap36, armc2, arsh, asf1ba, atf3, atf4a, atf5b, atp11b, atp2a2a, atp2b3a, atp2b3b, atp5mc3a, atp8b1, avp, avpr1ab, bckdhbl, bfb, bmp15, brip1, brk1, brox, brix1, c6.2, ca15b, cacna1g, calcoco1a, caly, capn2b, cbx7a, ccdc78, cckb, ccne2, cd209, cdk12, celf1, cep97, chac1, chic2, chsy1, cipcb, clcn2a, clcn2c, cldn5b, cltcb, cmpk2, cnih2, cnnm2a, coch, col16a1, col5a3a, crbn, crema, crim1, cry5, csgalnact1b, ctdspla, ctrb.1, cul4a, cxadr, cxcl18b, cxcr4a, cybrd1, daam1b, dbh, ddhd1b, ddx11, ddx56, dedd2, def6b, dhcr7, dhrsx, dhx30, dld, dmtn, dnaaf11, dnah3, dnajc25, doc2g, ebp, echdc2, ecpas, efr3ba, eif4e2, elovl7b, enpp1, ep300b, ephb6, epoa, erap1a, erbb3a, erf, esyt1b, ets2, fabp10a, fads2, fam114a1, entrep2, fam234a, fat1a, fdps, fgf7, fgfr1a, fhdc1, fkbp9, flad1, fn1b, foxi1, fpr1, fsd1, ftr86, galr2b, gart, gcgb, gdi2, glg1a, glrba, gnaia, gnb3b, golga2, gp1bb, gpam, gpc4, gpr107, gpr39, grem1a, grin2ca, gucy2ca, hbbe3, hemk1, higd1a, hjv, hlcs, hmga1b, hmgcra (PMID 29458080)
- hmgcs1, iars2, igfbp1a, igfbp2b, il17rel, il20ra, il21, il6st, insig1, ints10, ipo8, ippk, ireb2, irf1b, irf7, isg15, jade1, kank4, kbtbd2, kcnd2, kcnh6a, kctd17, kdm6al, kel, kifc3, kirrel1b, klf5b, kri1, lama2, lancl2, lims2, lipg, lrmda, lrrc28, lrrc59, lss, ltbp1, mapk3, mark3a, mat2ab, mau2, mef2ca, mettl24, micall2a, mier1a, mitfa, mknk2b, mkrn2os.1, mllt3, mmp14b, mob1a, mpp2a, mrpl39, ms4a17a.1, ms4a17a.12, ms4a17a.3, ms4a17a.7, msmo1, msx1a, mta2, mtmr6, myoc, nab2, nars1, naxd, ncam1a, nck1b, necab1, nedd9, nemp2, nfatc3a, nkain4, nlk1, nme2b.2, nol12, notch1a, nphp4, nppb, nrbf2b, nrxn3a, nsd2, nsdhl, nudt17, nxnl2, orc1, pabpn1l, paf1, park7, parp6a, pask, pcdh18a, pck1, pdgfba, pex14, pfdn2, pfkfb4b, pi15b, pik3r2, pkp4, plac8l1, plag1, plekhj1, plgrkt, plpbp, plxna1b, plxnb1a, pmpcb, pmt, pmvk, pop1, ppp1r35, ppp2r3b, ppp2r5eb, ppp5c, ppt2b, pptc7a, prdm1a, prrt1, psme4b, ptbp2a, ptgdsb.1, ptgdsb.2, ptgs2a, ptpn4b, puf60a, rab1bb, rab32a, rabgef1l, rabggta, rac1b, rac3a, rars1, raver2, rbm5, rd3, rdh14a, reck, rftn2, rhbdf1a, rhocb, rhogb, riox2, ripk3, rln1, carmil2, rnf123, rnf170, rnf41, ros1, rprd2b (PMID 29458080)
- rptor, rragcb, rrm1, rsrp1, rxrba, scara5, scarb2a, scn1bb, sec24c, sepsecs, sesn2, setd7, sftpba, skap1, slc15a1a, slc1a4, slc24a3, slc25a23b, slc25a55a, slc25a55b, slc2a12, slc35b1, slc39a3, slc50a1, slc5a7a, slc9d1, slit1b, smpdl3a, smtla, socs3b, sowahca, sox9b, spag1b, spc24, sptssb, sqlea, srpk1a, ssuh2.3, stard4, stat1b, stc2a, sult3st1, syngr3b, szrd1, taar14h, tank, tbc1d1, tbc1d16, tcap, tcf3b, tdgf1, tdh, tead1b, tent5c, terf2, tfe3a, tgm8, tlk1b, tln2a, tmed3, tmeff1a, tmeff2b, tmem176l.3b, tmem240b, tmem39a, tmx1, tnikb, tnni2b.2, tns2b, tpd52l1, trim35-25, trim35-34, triobpb, trmt9b, tspan13b, tspan18a, ttn.1, ttn.2, ube2h, usp16, usp36, usp37, VASP, vcana, vegfd, vtg4, wbp1, wdfy1, wdr45b, whrna, wnt16, wnt5a, wwp2, xkr7b, ypel2b, zbtb20, zfand5a, zmiz1b, zmym2, zyg11 (PMID 29458080)

The compound affects the expression of mRNA:
- atp2b1b, cetn3 (PMID 29458080)

Interactions in context:
- the compound binds to and results in decreased activity of KCNH2 protein (PMID 14678746)

Effects on cell and tissue processes:
- [the compound results in decreased response to light stimulus] which results in decreased locomotory behavior, in Embryo, Nonmammalian (PMID 29559250)
- tris(1,3-dichloro-2-propyl)phosphate inhibits the reaction [[the compound results in decreased response to light stimulus] which results in decreased locomotory behavior], in Embryo, Nonmammalian (PMID 29559250)
- the compound results in decreased response to light stimulus, in Embryo, Nonmammalian (PMID 29559250)
- tris(1,3-dichloro-2-propyl)phosphate inhibits the reaction [the compound results in decreased response to light stimulus], in Embryo, Nonmammalian (PMID 29559250)

Compound: Haloperidol (MeSH D006220)
